Type: synthetic organic

Targets:
calpain 1 [CAPN1] (inhibitor, inhibition; pIC50 4.7; human; PMID 34414360)
cathepsin K [CTSK] (inhibitor, inhibition; pIC50 7.4; human; PMID 34414360)
cathepsin L [CTSL] (inhibitor, inhibition; pIC50 5.7; human; PMID 34414360)
CoV 3C-like (main) protease (inhibitor, inhibition; pIC50 7.3; sars-cov-2; PMID 34414360)
CoV 3C-like (main) protease (inhibitor, inhibition; pIC50 7.0; sars-cov; PMID 34414360)

Ligand: UAWJ9-36-3